# Plum bark (Non-JPS)
KEGG drug D10786
Also called: Pruni salicinae cortex

Efficacy
  Analgesic, Anti-inflammatory, Sedative

Classification
  Risk category of Japanese OTC drugs > Third-class OTC drugs > Crude drugs > Prunus salicina radix cortex
  Traditional Chinese Medicine in Japan > Crude drugs > Drugs for Qi > Sedative drugs
  Crude drugs > Dicot plants: rosids > Rosaceae (rose family)
  Drugs listed in the Japanese Pharmacopoeia > Crude drugs (non-JPS)

Comment
  Japanese plum bark or root bark

Cross-references
  PubChem: 313046644
